Pathway figure: Probiotics Regulating Inflammation via NLRP3 Inflammasome Modulation: A Potential Therapeutic Approach for COVID-19
Paper: Probiotics Regulating Inflammation via NLRP3 Inflammasome Modulation: A Potential Therapeutic Approach for COVID-19. Arezina N. Kasti, et al. Microorganisms. 2021 Nov;9(11):2376. PMC8624812, F3
Text mining of the figure suggests these Homo sapiens genes: IL1B, GSDMD, NLRP3, ACE2, NEK7, TMPRSS2

Caption: Probiotic bacteria products blocking ACE2 receptors may attenuate COVID-19 infection. Immune response to SARS-CoV-2. Virus invasion is carried out through ACE2 receptor and viral protein S (Spike S glycoprotein) is activated by TMPRSS2 leading to the proinflammatory cytokine cascade. The massive release of cytokines (IL-1β, IL-2, IL-7, IL-8, IFNγ, TNFα, IP10, etc.) from innate immune cells induces the activation of NF-kΒ signaling pathway that regulates the transcription of NLRP3 inflammasome-related components as well as pro-IL-1β and pro-IL-18. As soon as it is formed, NLRP3 inflammasome cleaves pro-caspase-1 and converts it into its active form, caspase-1 [,,]. Subsequently, caspase-1 proceeds with the cleavage of inactive precursors pro-IL-1β and pro-IL-18 to their mature forms IL-1β and IL-18 respectively; at the same time GSDMD is cleaved by the same protease in two domains, an N-terminal and a C-terminal. Following the N-terminal fragment of GSDMD assembles pores in the plasma membrane, inducing pyroptosis and cell death []. Experimental studies have shown that SARS-CoV-2 cell entry could be potentially prevented through the antagonistic effect of specific probiotic strains. PB, except for their ability to inhibit the adhesion of pathogens in the intestinal epithelium, compete with pathogens for nutrients and produce antimicrobial substances (e.g., bacteriocins), providing immunomodulatory action and enhancing epithelial barrier function []. Their anti-inflammatory effect suppresses cytokine production. Additionally, SARS-CoV-2 evokes inflammation by infecting host cells through the ACE2 receptor and TMPRSS2 inducing proinflammatory cytokine release. Lactobacillus plantarum metabolic product (Plantaricin) blocks the entry of SARS-CoV-2 by binding with ACE2 [,,,,]. Parts of this figure were created with BioRender (https://biorender.com, accessed on 2 October 2021) and MOTIFOLIO Download Free Sample (https://www.motifolio.com/sampleslides.html, accessed on 2 October 2021).
